Pathway figure: Anxiolytic effect of YangshenDingzhi granules: Integrated network pharmacology and hippocampal metabolomics
Paper: Anxiolytic effect of YangshenDingzhi granules: Integrated network pharmacology and hippocampal metabolomics. Shimeng Lv, et al. Front Pharmacol. 2022;13:966218. PMC9659911, F12

Caption: Comprehensive analysis of metabolic pathways. (A,B) are Pathway analysis. Each bubble in the bubble map represents a metabolic pathway, where the Y-axis and bubble size represent the impact factor of this pathway in the topology analysis, and the X-axis and bubble color represent the p-value of enrichment analysis. (A) is CRS vs. Control. (B) is CRS + YSDZ vs. CRS. (C) Representative metabolic pathways found in metabolomics analysis. (D) Key metabolite-Target-Enzyme-Reaction-Compound-Gene networks.
